Relations of Homo sapiens DENND2D in Comparative Toxicogenomics Database, through Pathway Commons
Pathway Commons computed the links between genes from records about chemicals. Many just mean that two genes share a chemical or a treatment in the cited papers.

DENND2D has its expression controlled by TGFB1 [PMID 30165855].
DENND2D is affected by (-)-epigallocatechin 3-gallate [PMID 22079256]; 17beta-estradiol [PMID 30165855]; 2-palmitoylglycerol [PMID 37199045]; CGP 52608 [PMID 28238834]; Lactic Acid [PMID 30851411]; Vitamin E [PMID 19244175]; aflatoxin B1 [PMID 20106945, 27153756]; aristolochic acid A [PMID 33212167]; benzo[a]pyrene [PMID 22316170, 27901495]; chromium(6+) [PMID 30690063]; daidzein [PMID 27424125]; daidzein 7-O-beta-D-glucoside [PMID 27424125]; genistein [PMID 27424125]; genistein 7-O-beta-D-glucoside [PMID 27424125]; glycitein [PMID 27424125]; glycitin [PMID 27424125]; methotrexate [PMID 24449571]; nickel atom [PMID 23195993, 25583101]; nickel sulfate [PMID 22714537]; ozone [PMID 35430440]; paracetamol [PMID 21420995, 33387578]; potassium chromate [PMID 22079256, 22714537]; propanal [PMID 26079696]; rotenone [PMID 29955902]; silicon dioxide [PMID 25895662].
DENND2D is affected by sodium dodecyl sulfate [PMID 31734321]; valproic acid [PMID 29154799]; zoledronic acid [PMID 24714768].
DENND2D is in a complex with RORA.